# testis-specific serine kinase substrate
KEGG ortholog K16492
Symbol: TSKS

Functional classification
KEGG Orthology (KO) > Brite Hierarchies > Protein families: metabolism > Protein phosphatases and associated proteins
KEGG Orthology (KO) > Brite Hierarchies > Protein families: signaling and cellular processes > Cilium and associated proteins
Protein phosphatases and associated proteins > Protein serine/threonine phosphatases > Phosphoprotein phosphatases (PPPs) > Protein phosphatase-1 > PP1-interacting proteins (PIPs)
Cilium and associated proteins > Motile cilia and associated proteins > Sperm associated proteins

Genes in model organisms
Homo sapiens (human): TSKS
Mus musculus (house mouse): Tsks
Rattus norvegicus (rat): Tsks

References
Xu B et al. TSKS concentrates in spermatid centrioles during flagellogenesis. Dev Biol 319:201-10 (2008) doi:10.1016/j.ydbio.2008.03.043
